A KEGG ortholog group

Functional classification
KEGG Orthology (KO) > Not Included in Pathway or Brite > Unclassified: metabolism > Enzymes with EC numbers
Enzymes > 3. Hydrolases > 3.2  Glycosylases > 3.2.1  Glycosidases, i.e. enzymes that hydrolyse O- and S-glycosyl compounds > 3.2.1.158  this ortholog

The ortholog described above: alpha-agarase
KEGG ortholog K20851
Symbol: agaA
EC: 3.2.1.158

Cross-references
GO: 0033953
CAZy: GH96

References
Flament D et al. Alpha-agarases define a new family of glycoside hydrolases, distinct from beta-agarase families. Appl Environ Microbiol 73:4691-4 (2007) doi:10.1128/AEM.00496-07
Hatada Y et al. Hyperproduction and application of alpha-agarase to enzymatic enhancement of antioxidant activity of porphyran. J Agric Food Chem 54:9895-900 (2006) doi:10.1021/jf0613684
